Reaction: NAD+ + 1-(4'-Hydroxyphenyl)ethanol <-> NADH + H+ + 4'-Hydroxyacetophenone (SABIO-RK)

Pseudomonas fluorescens: 4-hydroxyacetophenone monooxygenase (EC 1.14.13.84), hapE (Q93TJ5). Source: Identifying determinants of NADPH specificity in Baeyer-Villiger monooxygenases (PMID 15153101).
  - NADH + H+ + 4'-Hydroxyacetophenone => 1-(4'-Hydroxyphenyl)ethanol + NAD+; recombinant; pH 7.5, 25 °C; Km(NADH) 0.00144 ± 0.00014 M, kcat 1.7 ± 0.2 s^-1, concentration(4'-Hydroxyacetophenone) 0.0001 M, kcat/Km(NADH) 1200 M^-1 s^-1
  - 4'-Hydroxyacetophenone + NADH + H+ => NAD+ + 1-(4'-Hydroxyphenyl)ethanol
  - H+ + 4'-Hydroxyacetophenone + NADH => 1-(4'-Hydroxyphenyl)ethanol + NAD+
  - H+ + NADH + 4'-Hydroxyacetophenone => NAD+ + 1-(4'-Hydroxyphenyl)ethanol
  - H+ + 4'-Hydroxyacetophenone + NADH => NAD+ + 1-(4'-Hydroxyphenyl)ethanol
  - H+ + NADH + 4'-Hydroxyacetophenone => 1-(4'-Hydroxyphenyl)ethanol + NAD+